D-myo-inositol (1,4,5)-trisphosphate degradation

Organisms with evidence: Arabidopsis thaliana
Source: PlantCyc 17.0

Identifier: PWY-6363
Pathway class: Cyclitol Degradation
References: PMID 15574849, 11402208

Summary:
Summary from MetaCyc: D-myo-inositol (1,4,5)-trisphosphate is a secondary messenger molecule used in signal transduction and lipid signaling in eukaryotic cells. It mediates the biological response of a large number of hormones and neurotransmitters in target cells by regulating calcium release from intracellular stores. D-myo-inositol (1,4,5)-trisphosphate is synthesized by hydrolysis of phosphatidylinositol 4,5-bisphosphate (PIP2), a phospholipid that is located in the plasma membrane, by the action of phospholipase C, as described in D-myo-inositol (1,4,5)-trisphosphate biosynthesis. Once formed, the levels of D-myo-inositol (1,4,5)-trisphosphate are tightly regulated by two mechanisms. In the first mechanism, which is described in this pathway, the compound is dephosphorylated in three successive steps, via D-myo-inositol (1,4)-bisphosphate and 1D-myo-inositol 4-monophosphate [PMID 6285891, 6095097], providing myo-inositol that can be recycled to the plasma membrane as posphatidylinositol. In the second mechanism, D-myo-inositol (1,4,5)-trisphosphate is phosphorylated further to generate additional phosphoinositol compounds, many of which play key roles in various cellular processes (see D-myo-inositol (1,3,4)-trisphosphate biosynthesis).

Steps:
1. H2O + D-myo-inositol (1,4,5)-trisphosphate => D-myo-inositol (1,4)-bisphosphate + phosphate (EC 3.1.3.56; 3.1.3.56-RXN)
   enzyme: inositol-polyphosphate 5-phosphatase [Arabidopsis thaliana], encoded by AT4G18010
   enzyme: Ins(1,4,5)P3 5-phosphatase [Arabidopsis thaliana], encoded by 5PTase12 (AT2G43900); evidence: PMID 15574849, 21677096. Note: 5PTase12 has Mg2+-dependent inositol polyphosphate 5-phosphatase activity against D-myo-inositol (1,4,5)-trisphosphate when its activity is tested in vitro following expression in yeast. In the same assays, it shows no activity against the membrane-based phosphoinositides (a 1-phosphatidyl-1D-myo-inositol 3-phosphate, a 1-phosphatidyl-1D-myo-inositol 4-phosphate, a 1-phosphatidyl-1D-myo-inositol 5-phosphate, a 1-phosphatidyl-1D-myo-inositol 3,4-bisphosphate, 1-phosphatidyl-1D-myo-inositol 3,5-bisphosphate,, a 1-phosphatidyl-1D-myo-inositol 4,5-bisphosphate or 1-phosphatidyl-1D-myo-inositol 3,4,5-trisphosphate), nor does it show any activity with the soluble tetraphosphate inositol D-myo-inositol (1,3,4,5)-tetrakisphosphate. Interestingly, in addition to its type II 5PTase domain, this enzyme also has a WD40 domain that may be involved in protein-protein interactions. 5PTase12 transcripts appear to be expressed equally throughout the plant, though the expression level is somewhat lower in mature leaves. 5PTase12 transcript expression levels do not appear to increase in response to stress. 5ptase12 mutants are slightly less tolerant to salt based on seedling growth assays in the presence of 150 mM NaCl.
   enzyme: Ins(1,4,5)P3 5-phosphatase [Arabidopsis thaliana], encoded by 5PTase14 (AT2G31830); evidence: PMID 15574849. Note: 5PTase14 has Mg2+-dependent inositol polyphosphate 5-phosphatase activity against a 1-phosphatidyl-1D-myo-inositol 4,5-bisphosphate with lower levels of activity against 1-phosphatidyl-1D-myo-inositol 3,4,5-trisphosphate and the soluble D-myo-inositol (1,4,5)-trisphosphate when its activity is tested in vitro following expression in yeast. In the same assays, it shows no activity against several other membrane-based phosphoinositides (a 1-phosphatidyl-1D-myo-inositol 3-phosphate, a 1-phosphatidyl-1D-myo-inositol 4-phosphate, a 1-phosphatidyl-1D-myo-inositol 5-phosphate, a 1-phosphatidyl-1D-myo-inositol 3,4-bisphosphate, or 1-phosphatidyl-1D-myo-inositol 3,5-bisphosphate), nor does it show any activity with the soluble tetraphosphate inositol D-myo-inositol (1,3,4,5)-tetrakisphosphate. Interestingly, in addition to its type II 5PTase domain, this enzyme also has a WD40 domain which is typically associated with protein-protein interactions. 5PTase14 transcripts appear to be expressed at higher levels in seedlings and inflorescence apices than in other organs. In addition, 5PTase14 transcript expression levels appear to decrease slightly in response to a dark treatment.
   enzyme: D-myo-inositol (1,4,5)-trisphosphate 5-phosphatase [Arabidopsis thaliana], encoded by IP5P1 (AT1G34120); evidence: PMID 11402208, 12805629. Note: When expressed transiently in Arabidopsis leaf tissue or ectopically in transgenic plants, IP5P1 allowed for the increased hydrolysis of D-myo-inositol (1,4,5)-trisphosphate and D-myo-inositol (1,3,4,5)-tetrakisphosphate substrates. The enzyme did not hydrolyze 1D-myo-inositol 1-monophosphate, D-myo-inositol (1,4)-bisphosphate, or D-myo-inositol (4,5)-bisphosphate substrates. The geneis is up-regulated in response to abscisic acid, and is likely acting as a signal terminator of abscisic acid signaling.
   enzyme: Ins(1,4,5)P3 5-phosphatase [Arabidopsis thaliana], encoded by 5PTase13 (AT1G05630); evidence: PMID 21677096, 15574849, 18931139. Note: 5PTase13 has Mg2+-dependent inositol polyphosphate 5-phosphatase activity against D-myo-inositol (1,4,5)-trisphosphate when its activity is tested in vitro following expression in yeast. In the same assays, it shows no activity against the membrane-based phosphoinositides (a 1-phosphatidyl-1D-myo-inositol 3-phosphate, a 1-phosphatidyl-1D-myo-inositol 4-phosphate, a 1-phosphatidyl-1D-myo-inositol 5-phosphate, a 1-phosphatidyl-1D-myo-inositol 3,4-bisphosphate, 1-phosphatidyl-1D-myo-inositol 3,5-bisphosphate,, a 1-phosphatidyl-1D-myo-inositol 4,5-bisphosphate or 1-phosphatidyl-1D-myo-inositol 3,4,5-trisphosphate), nor does it show any activity with the soluble tetraphosphate inositol D-myo-inositol (1,3,4,5)-tetrakisphosphate. Interestingly, in addition to its type II 5PTase domain, this enzyme also has a WD40 protein-protein interaction domain and it has been shown to physically interact with protein kinase SnRK1 thus giving it the potential to influence sugar signaling. 5PTase13 transcripts appear to be expressed at higher levels in seedlings, young stems, and shoot apices than in other organs. In addition, 5PTase13 transcript expression levels appear to increase in response to ABA and wounding stress. A 5PTase13:GFP fusion protein localizes to the nucleus. 5ptase13-1 mutants have aberrant cotyledon vein patterning [PMID 16299182].
2. D-myo-inositol (1,4)-bisphosphate + H2O => phosphate + 1D-myo-inositol 4-monophosphate (EC 3.1.3.57; 3.1.3.57-RXN)
   no enzyme is linked to this step in the database
3. 1D-myo-inositol 4-monophosphate + H2O => myo-inositol + phosphate (EC 3.1.3.25; RXN-10952)
   no enzyme is linked to this step in the database

Genes (5): AT4G18010, 5PTase12, 5PTase14, IP5P1, 5PTase13
